EC 3.5.3.15: protein-arginine deiminase (BRENDA) (part 7 of 11)
Reaction: protein L-arginine + H2O = protein L-citrulline + NH3

kcat (continued):
- 5.5 s-1 for N-alpha-benzoyl-L-arginine ethyl ester (mutant V283T, pH 7.5, 25°C); Homo sapiens [Lee 2017]
- 5.5 s-1 for N-alpha-benzoyl-L-arginine ethyl ester (mutant V284A, pH 7.5, 25°C); Homo sapiens [Lee 2017]
- 5.51 s-1 for benzoyl-L-Arg-NH2 (native enzyme); Mus musculus [Ohsugi 1995]
- 5.57 s-1 for benzoyl-L-arginine methyl ester (37°C); Homo sapiens [Kearney 2005]
- 5.57 s-1 for N-alpha-benzoyl-L-arginine methyl ester (isozyme PAD4, at 37°C, 10 mM CaCl2, 50 mM NaCl, 100 mM Tris-HCl, pH 7.6, 2 mM dithiothreitol); Homo sapiens [Knuckley 2010a]
- 5.69 s-1 for benzoyl-L-Arg methyl ester (recombinant enzyme); Mus musculus [Ohsugi 1995]
- 5.74 s-1 for benzoyl-L-Arg methyl ester (native enzyme); Mus musculus [Ohsugi 1995]
- 5.9 s-1 for Nalpha-benzoyl-L-arginine ethyl ester (mutant Y435A, pH 7.4, 25°C); Homo sapiens [Liu 2011]
- 5.94 s-1 for benzoyl-L-arginine ethyl ester (37°C); Homo sapiens [Kearney 2005]
- 5.94 s-1 for N-alpha-benzoyl-L-arginine ethyl ester (isozyme PAD4, at 37°C, 10 mM CaCl2, 50 mM NaCl, 100 mM Tris-HCl, pH 7.6, 2 mM dithiothreitol); Homo sapiens [Knuckley 2010a]
- 6.2 s-1 for N-alpha-benzoyl-L-arginine ethyl ester (mutant W548F, pH 7.5, 25°C); Homo sapiens [Lee 2017]
- 6.22 s-1 for acetyl-L-Arg methyl ester (pH 7.6, 55°C, peptidylarginine deiminase 2); Homo sapiens [Mechin 2005]
- 6.9 s-1 for N-alpha-benzoyl-L-arginine ethyl ester (mutant F285A, pH 7.5, 25°C); Homo sapiens [Lee 2017]
- 7 s-1 for IHAREIFDSR (pH 7.5, 37°C); Porphyromonas gingivalis [Bereta 2019]
- 7.3 s-1 for N-alpha-benzoyl-L-arginine ethyl ester (mutant L6A, pH 7.5, 25°C); Homo sapiens [Lee 2017]
- 7.3 s-1 for Nalpha-benzoyl-L-arginine ethyl ester (mutant R8E, pH 7.4, 25°C); Homo sapiens [Liu 2011]
- 7.7 s-1 for N-alpha-benzoyl-L-arginine ethyl ester (mutant F541A, pH 7.5, 25°C); Homo sapiens [Lee 2017]
- 7.8 s-1 for N-alpha-benzoyl-L-arginine ethyl ester (mutant R374A, pH 7.5, 25°C); Homo sapiens [Lee 2017]
- 8 s-1 for N-alpha-benzoyl-L-arginine ethyl ester (mutant C434A, pH 7.5, 25°C); Homo sapiens [Lee 2017]
- 8 s-1 for N-alpha-benzoyl-L-arginine ethyl ester (mutant V283A, pH 7.5, 25°C); Homo sapiens [Lee 2017]
- 8.9 s-1 for Nalpha-benzoyl-L-arginine ethyl ester (mutant D547E, pH 7.4, 25°C); Homo sapiens [Liu 2011]
- 9.5 s-1 for N-alpha-benzoyl-L-arginine ethyl ester (mutant V283I, pH 7.5, 25°C); Homo sapiens [Lee 2017]
- 9.8 s-1 for N-alpha-benzoyl-L-arginine ethyl ester (mutant F576A, pH 7.5, 25°C); Homo sapiens [Lee 2017]

kcat/KM:
- 0.001 mM-1 s-1 for 3-acetyl-Arg-Gly-Lys-Gly-Gly-Lys-Gly-Leu-Gly-Lys-Gly-Gly-Ala-Lys (kcat_Km value less than 0.001 mM-1*sec-1, isozyme PAD3, at 37°C, 10 mM CaCl2, 50 mM NaCl, 100 mM Tris-HCl, pH 7.6, 2 mM dithiothreitol); Homo sapiens [Knuckley 2010a]
- 0.001 mM-1 s-1 for Ac-Ser-Gly-Arg-Gly-Lys-Gly-Gly-Lys-Gly-Leu-Gly-Lys-Gly (kcat_Km value less than 0.001 mM-1*sec-1, isozyme PAD1, at 37°C, 10 mM CaCl2, 50 mM NaCl, 100 mM Tris-HCl, pH 7.6, 2 mM dithiothreitol); Homo sapiens [Knuckley 2010a]
- 0.001 mM-1 s-1 for Ac-Ser-Gly-Arg-Gly-Lys-Gly-Gly-Lys-Gly-Leu-Gly-Lys-Gly-Gly-Ala-Lys-Arg-His-Ala-Ala-Val (kcat_Km value less than 0.001 mM-1*sec-1, isozyme PAD3, at 37°C, 10 mM CaCl2, 50 mM NaCl, 100 mM Tris-HCl, pH 7.6, 2 mM dithiothreitol); Homo sapiens [Knuckley 2010a]
- 0.0031 mM-1 s-1 for [histone H4]-L-Arg (37°C, pH 7.6, mutant R372K, value below); Homo sapiens [Slack 2011]
- 0.005 mM-1 s-1 for N-alpha-benzoyl-L-arginine ethyl ester (pH 7.6, 37°C, mutant enzyme Q350A); Homo sapiens [Slade 2015]
- 0.007 mM-1 s-1 for N-alpha-benzoyl-L-arginine ethyl ester (mutant E412A, pH 7.6, 37°C); Homo sapiens [Slade 2015]
- 0.007 mM-1 s-1 for N-alpha-benzoyl-L-arginine ethyl ester (mutant R373A, pH 7.6, 37°C); Homo sapiens [Slade 2015]
- 0.007 mM-1 s-1 for N-alpha-benzoyl-L-arginine ethyl ester (pH 7.6, 37°C, mutant enzyme E412A); Homo sapiens [Slade 2015]
- 0.007 mM-1 s-1 for N-alpha-benzoyl-L-arginine ethyl ester (pH 7.6, 37°C, mutant enzyme W373A); Homo sapiens [Slade 2015]
- 0.01 mM-1 s-1 for Ac-Ser-Gly-Ala-Gly-Lys-Gly-Gly-Lys-Gly-Leu-Gly-Lys-Gly-Gly-Ala-Ala-Arg-His-Arg-Lys-Val (isozyme PAD3, at 37°C, 10 mM CaCl2, 50 mM NaCl, 100 mM Tris-HCl, pH 7.6, 2 mM dithiothreitol); Homo sapiens [Knuckley 2010a]
- 0.012 mM-1 s-1 for [histone H4]-L-Arg (37°C, pH 7.6, mutant R372Q, value below); Homo sapiens [Slack 2011]
- 0.02 mM-1 s-1 for N-alpha-benzoyl-L-arginine ethyl ester (mutant R372A, pH 7.5, 25°C); Homo sapiens [Lee 2017]
- 0.025 mM-1 s-1 for N-alpha-benzoyl-L-arginine ethyl ester (isozyme PAD3, at 37°C, 10 mM CaCl2, 50 mM NaCl, 100 mM Tris-HCl, pH 7.6, 2 mM dithiothreitol); Homo sapiens [Knuckley 2010a]
- 0.05 mM-1 s-1 for Ac-Ser-Gly-Arg-Gly-Ala (isozyme PAD3, at 37°C, 10 mM CaCl2, 50 mM NaCl, 100 mM Tris-HCl, pH 7.6, 2 mM dithiothreitol); Homo sapiens [Knuckley 2010a]
- 0.05 mM-1 s-1 for N-alpha-benzoyl-L-arginine ethyl ester (mutant Q350A, pH 7.6, 37°C); Homo sapiens [Slade 2015]
- 0.05 mM-1 s-1 for N-alpha-benzoyl-L-arginine ethyl ester (mutant R372Q, pH 7.5, 25°C); Homo sapiens [Lee 2017]
- 0.075 mM-1 s-1 for N-alpha-benzoyl-L-arginine ethyl ester (mutant E352A, pH 7.6, 37°C); Homo sapiens [Slade 2015]
- 0.075 mM-1 s-1 for N-alpha-benzoyl-L-arginine ethyl ester (pH 7.6, 37°C, mutant enzyme E352A); Homo sapiens [Slade 2015]
- 0.08 mM-1 s-1 for Ac-Ser-Gly-Arg-Ala-Lys (isozyme PAD3, at 37°C, 10 mM CaCl2, 50 mM NaCl, 100 mM Tris-HCl, pH 7.6, 2 mM dithiothreitol); Homo sapiens [Knuckley 2010a]
- 0.085 mM-1 s-1 for Ac-Ser-Gly-Arg-Gly-Lys-Gly-Gly-Lys-Gly-Leu-Gly-Lys-Gly (isozyme PAD3, at 37°C, 10 mM CaCl2, 50 mM NaCl, 100 mM Tris-HCl, pH 7.6, 2 mM dithiothreitol); Homo sapiens [Knuckley 2010a]
- 0.1 mM-1 s-1 for N-alpha-benzoyl-L-arginine ethyl ester (mutant V469L, pH 7.5, 25°C); Homo sapiens [Lee 2017]
- 0.115 mM-1 s-1 for N-alpha-benzoyl-L-arginine ethyl ester (mutant D370A, pH 7.6, 37°C); Homo sapiens [Slade 2015]
- 0.115 mM-1 s-1 for N-alpha-benzoyl-L-arginine ethyl ester (pH 7.6, 37°C, mutant enzyme D370A); Homo sapiens [Slade 2015]
- 0.12 mM-1 s-1 for N-alpha-benzoyl-L-arginine methyl ester (isozyme PAD3, at 37°C, 10 mM CaCl2, 50 mM NaCl, 100 mM Tris-HCl, pH 7.6, 2 mM dithiothreitol); Homo sapiens [Knuckley 2010a]
- 0.13 mM-1 s-1 for N-alpha-benzoyl-L-arginine amide (isozyme PAD3, at 37°C, 10 mM CaCl2, 50 mM NaCl, 100 mM Tris-HCl, pH 7.6, 2 mM dithiothreitol); Homo sapiens [Knuckley 2010a]
- 0.15 mM-1 s-1 for N-alpha-benzoyl-L-arginine ethyl ester (mutant V469A, pH 7.5, 25°C); Homo sapiens [Lee 2017]
- 0.184 mM-1 s-1 for IHAREIFDSR (pH 7.5, 37°C); Porphyromonas gingivalis [Bereta 2019]
- 0.195 mM-1 s-1 for N-alpha-benzoyl-L-arginine ethyl ester (mutant D374A, pH 7.6, 37°C); Homo sapiens [Slade 2015]
- 0.195 mM-1 s-1 for N-alpha-benzoyl-L-arginine ethyl ester (pH 7.6, 37°C, mutant enzyme D374A); Homo sapiens [Slade 2015]
- 0.2 mM-1 s-1 for 2-acetyl-Gly-Arg-Gly-Lys-Gly-Gly-Lys-Gly-Leu-Gly-Lys-Gly-Gly-Ala-Lys (isozyme PAD3, at 37°C, 10 mM CaCl2, 50 mM NaCl, 100 mM Tris-HCl, pH 7.6, 2 mM dithiothreitol); Homo sapiens [Knuckley 2010a]
- 0.22 mM-1 s-1 for Ac-Ala-Gly-Arg-Gly-Lys (isozyme PAD3, at 37°C, 10 mM CaCl2, 50 mM NaCl, 100 mM Tris-HCl, pH 7.6, 2 mM dithiothreitol); Homo sapiens [Knuckley 2010a]
- 0.255 mM-1 s-1 for PPGFSPFR (pH 7.5, 37°C); Porphyromonas gingivalis [Bereta 2019]
- 0.3 mM-1 s-1 for Ac-Ser-Gly-Arg-Gly-Lys-Gly-Gly-Lys-Gly-Leu-Gly-Lys-Gly-Gly-Ala-Lys-Ala-His-Arg-Ala-Val (isozyme PAD3, at 37°C, 10 mM CaCl2, 50 mM NaCl, 100 mM Tris-HCl, pH 7.6, 2 mM dithiothreitol); Homo sapiens [Knuckley 2010a]
- 0.35 mM-1 s-1 for N-alpha-benzoyl-L-arginine ethyl ester (mutant R347A, pH 7.6, 37°C); Homo sapiens [Slade 2015]
- 0.35 mM-1 s-1 for N-alpha-benzoyl-L-arginine ethyl ester (pH 7.6, 37°C, mutant enzyme R347); Homo sapiens [Slade 2015]
- 0.39 mM-1 s-1 for Nalpha-benzoyl-L-arginine (at pH 7.6 and 37°C); Homo sapiens [Dreyton 2014]
- 0.391 mM-1 s-1 for IHAREIFDSR (pH 7.5, 37°C); Porphyromonas gingivalis [Bereta 2019]
- 0.4 mM-1 s-1 for Ac-Ser-Gly-Arg-Gly-Lys-Gly-Gly-Lys-Gly-Leu-Gly-Lys-Gly-Gly-Ala-Lys-Arg-His-Ala-Ala-Val (isozyme PAD4, at 37°C, 10 mM CaCl2, 50 mM NaCl, 100 mM Tris-HCl, pH 7.6, 2 mM dithiothreitol); Homo sapiens [Knuckley 2010a]
- 0.4 mM-1 s-1 for Ac-Ser-Gly-Arg-Gly-Lys-Gly-Gly-Lys-Gly-Leu-Gly-Lys-Gly-Gly-Ala-Lys-Lys-His-Lys-Ala-Val (isozyme PAD3, at 37°C, 10 mM CaCl2, 50 mM NaCl, 100 mM Tris-HCl, pH 7.6, 2 mM dithiothreitol); Homo sapiens [Knuckley 2010a]
- 0.4 mM-1 s-1 for N-alpha-benzoyl-L-arginine ethyl ester (mutant V469T, pH 7.5, 25°C); Homo sapiens [Lee 2017]
- 0.5 mM-1 s-1 for Ac-Ser-Gly-Arg-Gly-Lys-Gly-Gly-Lys-Gly-Leu-Gly-Lys-Gly-Gly-Ala-Lys (isozyme PAD3, at 37°C, 10 mM CaCl2, 50 mM NaCl, 100 mM Tris-HCl, pH 7.6, 2 mM dithiothreitol); Homo sapiens [Knuckley 2010a]
- 0.5 mM-1 s-1 for Ac-Ser-Gly-Arg-Gly-Lys-Gly-Gly-Lys-Gly-Leu-Gly-Lys-Gly-Gly-Ala-Lys-Lys-His-Lys-Ala-Val (isozyme PAD4, at 37°C, 10 mM CaCl2, 50 mM NaCl, 100 mM Tris-HCl, pH 7.6, 2 mM dithiothreitol); Homo sapiens [Knuckley 2010a]
- 0.563 mM-1 s-1 for PPGFSPFR (pH 7.5, 37°C); Porphyromonas gingivalis [Bereta 2019]
- 0.58 mM-1 s-1 for Ac-Ser-Gly-Ala-Gly-Lys-Gly-Gly-Lys-Gly-Leu-Gly-Lys-Gly-Gly-Ala-Ala-Arg-His-Arg-Lys-Val (isozyme PAD4, at 37°C, 10 mM CaCl2, 50 mM NaCl, 100 mM Tris-HCl, pH 7.6, 2 mM dithiothreitol); Homo sapiens [Knuckley 2010a]
- 0.6 mM-1 s-1 for Ac-Ser-Gly-Arg-Gly-Lys-Gly-Gly-Lys-Gly-Leu-Gly-Lys-Gly-Gly-Ala-Lys-Ala-His-Arg-Ala-Val (isozyme PAD1, at 37°C, 10 mM CaCl2, 50 mM NaCl, 100 mM Tris-HCl, pH 7.6, 2 mM dithiothreitol); Homo sapiens [Knuckley 2010a]
- 0.63 mM-1 s-1 for Nalpha-benzoyl L-arginine ethyl ester (37°C, pH 7.6, mutant R419Q); Homo sapiens [Slack 2011]
- 0.68 mM-1 s-1 for Nalpha-benzoyl-L-arginine amide (at pH 7.6 and 37°C); Homo sapiens [Dreyton 2014]
- 0.7 mM-1 s-1 for Ac-Ser-Gly-Arg-Gly-Lys-Gly-Gly-Lys-Gly-Leu-Gly-Lys-Gly-Gly-Ala-Ala-Arg-His-Arg-Lys-Val (isozyme PAD3, at 37°C, 10 mM CaCl2, 50 mM NaCl, 100 mM Tris-HCl, pH 7.6, 2 mM dithiothreitol); Homo sapiens [Knuckley 2010a]
- 0.7 mM-1 s-1 for Ac-Ser-Gly-Arg-Gly-Lys-Gly-Gly-Lys-Gly-Leu-Gly-Lys-Gly-Gly-Ala-Lys-Arg-His-Arg-Lys-Val (isozyme PAD3, at 37°C, 10 mM CaCl2, 50 mM NaCl, 100 mM Tris-HCl, pH 7.6, 2 mM dithiothreitol); Homo sapiens [Knuckley 2010a]
- 0.7 mM-1 s-1 for histone H4-L-arginine (isozyme PAD3, at 37°C, 10 mM CaCl2, 50 mM NaCl, 100 mM Tris-HCl, pH 7.6, 2 mM dithiothreitol); Homo sapiens [Knuckley 2010a]
- 0.845 mM-1 s-1 for N-alpha-benzoyl-L-arginine ethyl ester (mutant D389A, pH 7.6, 37°C); Homo sapiens [Slade 2015]
- 0.845 mM-1 s-1 for N-alpha-benzoyl-L-arginine ethyl ester (pH 7.6, 37°C, mutant enzyme D389A); Homo sapiens [Slade 2015]
- 0.9 mM-1 s-1 for Ac-Ser-Ala-Arg-Gly-Lys (isozyme PAD3, at 37°C, 10 mM CaCl2, 50 mM NaCl, 100 mM Tris-HCl, pH 7.6, 2 mM dithiothreitol); Homo sapiens [Knuckley 2010a]
- 0.9 mM-1 s-1 for N-alpha-benzoyl-L-arginine ethyl ester (mutant Y435A, pH 7.5, 25°C); Homo sapiens [Lee 2017]
- 1 mM-1 s-1 for Ac-Ser-Gly-Arg-Gly-Lys-Gly-Gly-Lys-Gly-Leu-Gly-Lys-Gly-Gly-Ala-Ala-Arg-His-Arg-Ala-Val (isozyme PAD3, at 37°C, 10 mM CaCl2, 50 mM NaCl, 100 mM Tris-HCl, pH 7.6, 2 mM dithiothreitol); Homo sapiens [Knuckley 2010a]
- 1.065 mM-1 s-1 for N-alpha-benzoyl-L-arginine ethyl ester (mutant D166A, pH 7.6, 37°C); Homo sapiens [Slade 2015]
- 1.065 mM-1 s-1 for N-alpha-benzoyl-L-arginine ethyl ester (pH 7.6, 37°C, mutant enzyme D166A); Homo sapiens [Slade 2015]
- 1.1 mM-1 s-1 for N-alpha-benzoyl-L-arginine ethyl ester (mutant D177A, pH 7.6, 37°C); Homo sapiens [Slade 2015]
- 1.1 mM-1 s-1 for N-alpha-benzoyl-L-arginine ethyl ester (pH 7.6, 37°C, mutant enzyme D177A); Homo sapiens [Slade 2015]
- 1.2 mM-1 s-1 for Ac-Ser-Gly-Arg-Gly-Lys-Gly-Gly-Lys-Gly-Leu-Gly-Lys-Gly-Gly-Ala-Lys-Lys-His-Lys-Ala-Val (isozyme PAD1, at 37°C, 10 mM CaCl2, 50 mM NaCl, 100 mM Tris-HCl, pH 7.6, 2 mM dithiothreitol); Homo sapiens [Knuckley 2010a]
- 1.3 mM-1 s-1 for Ac-Ser-Gly-Arg-Gly-Lys-Gly-Gly-Lys-Gly-Leu-Gly-Lys-Gly-Gly-Ala-Ala-Arg-His-Arg-Lys-Val (isozyme PAD1, at 37°C, 10 mM CaCl2, 50 mM NaCl, 100 mM Tris-HCl, pH 7.6, 2 mM dithiothreitol); Homo sapiens [Knuckley 2010a]
- 1.3 mM-1 s-1 for Nalpha-benzoyl L-arginine ethyl ester (37°C, pH 7.6, mutant R639Q); Homo sapiens [Slack 2011]
- 1.4 mM-1 s-1 for 3-acetyl-Arg-Gly-Lys-Gly-Gly-Lys-Gly-Leu-Gly-Lys-Gly-Gly-Ala-Lys (isozyme PAD1, at 37°C, 10 mM CaCl2, 50 mM NaCl, 100 mM Tris-HCl, pH 7.6, 2 mM dithiothreitol); Homo sapiens [Knuckley 2010a]
- 1.4 mM-1 s-1 for 3-acetyl-Arg-Gly-Lys-Gly-Gly-Lys-Gly-Leu-Gly-Lys-Gly-Gly-Ala-Lys (isozyme PAD4, at 37°C, 10 mM CaCl2, 50 mM NaCl, 100 mM Tris-HCl, pH 7.6, 2 mM dithiothreitol); Homo sapiens [Knuckley 2010a]
- 1.4 mM-1 s-1 for Ac-Ser-Ala-Arg-Gly-Lys (isozyme PAD1, at 37°C, 10 mM CaCl2, 50 mM NaCl, 100 mM Tris-HCl, pH 7.6, 2 mM dithiothreitol); Homo sapiens [Knuckley 2010a]
- 1.4 mM-1 s-1 for N-alpha-benzoyl-L-arginine ethyl ester (mutant R441A, pH 7.5, 25°C); Homo sapiens [Lee 2017]
- 1.5 mM-1 s-1 for N-alpha-benzoyl-L-arginine ethyl ester (isozyme PAD1, at 37°C, 10 mM CaCl2, 50 mM NaCl, 100 mM Tris-HCl, pH 7.6, 2 mM dithiothreitol); Homo sapiens [Knuckley 2010a]
- 1.5 mM-1 s-1 for Nalpha-benzoyl L-arginine ethyl ester (37°C, pH 7.6, mutant R156K); Homo sapiens [Slack 2011]
- 1.6 mM-1 s-1 for Nalpha-benzoyl L-arginine ethyl ester (37°C, pH 7.6, mutant R123Q); Homo sapiens [Slack 2011]
- 1.7 mM-1 s-1 for Ac-Ser-Gly-Arg-Ala-Lys (isozyme PAD1, at 37°C, 10 mM CaCl2, 50 mM NaCl, 100 mM Tris-HCl, pH 7.6, 2 mM dithiothreitol); Homo sapiens [Knuckley 2010a]
- 1.7 mM-1 s-1 for Nalpha-benzoyl L-arginine ethyl ester (37°C, pH 7.6, mutant R609K); Homo sapiens [Slack 2011]
- 1.8 mM-1 s-1 for Ac-Ser-Gly-Arg-Gly-acetyl-Lys-Gly-Gly-acetyl-Lys-Gly-Leu-Gly-acetyl-Lys-Gly-Gly-Ala-acetyl-Lys (isozyme PAD3, at 37°C, 10 mM CaCl2, 50 mM NaCl, 100 mM Tris-HCl, pH 7.6, 2 mM dithiothreitol); Homo sapiens [Knuckley 2010a]
- 1.8 mM-1 s-1 for Nalpha-benzoyl L-arginine ethyl ester (37°C, pH 7.6, mutant R374K); Homo sapiens [Slack 2011]
- 1.8 mM-1 s-1 for Nalpha-benzoyl-L-arginine methyl ester (at pH 7.6 and 37°C); Homo sapiens [Dreyton 2014]
- 1.9 mM-1 s-1 for N-alpha-benzoyl-L-arginine ethyl ester (mutant L279D, pH 7.5, 25°C); Homo sapiens [Lee 2017]
- 1.9 mM-1 s-1 for Nalpha-benzoyl L-arginine ethyl ester (37°C, pH 7.6, mutant A112G); Homo sapiens [Slack 2011]
- 1.9 mM-1 s-1 for Nalpha-benzoyl L-arginine ethyl ester (37°C, pH 7.6, mutant R374Q); Homo sapiens [Slack 2011]
- 10 mM-1 s-1 for [histone H4]-L-Arg (37°C, pH 7.6, wild-type); Homo sapiens [Slack 2011]
- 10.4 mM-1 s-1 for N-alpha-benzoyl-L-arginine methyl ester (isozyme PAD1, at 37°C, 10 mM CaCl2, 50 mM NaCl, 100 mM Tris-HCl, pH 7.6, 2 mM dithiothreitol); Homo sapiens [Knuckley 2010a]
- 11 mM-1 s-1 for N-alpha-benzoyl-L-arginine amide (isozyme PAD4, at 37°C, 10 mM CaCl2, 50 mM NaCl, 100 mM Tris-HCl, pH 7.6, 2 mM dithiothreitol); Homo sapiens [Knuckley 2010a]
- 11 mM-1 s-1 for N-alpha-benzoyl-L-arginine ethyl ester (mutant F541A, pH 7.5, 25°C); Homo sapiens [Lee 2017]
- 11.1 mM-1 s-1 for N-alpha-benzoyl-L-arginine ethyl ester (mutant R374A, pH 7.5, 25°C); Homo sapiens [Lee 2017]
- 11.4 mM-1 s-1 for N-alpha-benzoyl-L-arginine ethyl ester (mutant V283A, pH 7.5, 25°C); Homo sapiens [Lee 2017]
- 11.7 mM-1 s-1 for Nalpha-benzoyl-L-arginine ethyl ester (at pH 7.6 and 37°C); Homo sapiens [Dreyton 2014]
- 12.2 mM-1 s-1 for N-alpha-benzoyl-L-arginine ethyl ester (mutant L6A, pH 7.5, 25°C); Homo sapiens [Lee 2017]
- 120000 mM-1 s-1 for N-alpha-benzoyl-L-arginine amide (mutant PAD3 enzyme G374R, at 37°C, 10 mM CaCl2, 50 mM NaCl, 100 mM Tris-HCl, pH 7.6, 2 mM dithiothreitol); Homo sapiens [Knuckley 2010a]
- 13.8 mM-1 s-1 for N-alpha-benzoyl-L-arginine ethyl ester (mutant L279A, pH 7.5, 25°C); Homo sapiens [Lee 2017]
- 13800 mM-1 s-1 for N-alpha-benzoyl-L-arginine ethyl ester (mutant PAD3 enzyme G374R, at 37°C, 10 mM CaCl2, 50 mM NaCl, 100 mM Tris-HCl, pH 7.6, 2 mM dithiothreitol); Homo sapiens [Knuckley 2010a]
- 14 mM-1 s-1 for Ac-Ser-Gly-Arg-Gly-Lys-Gly-Gly-Lys-Gly-Leu-Gly-Lys-Gly-Gly-Ala-Ala-Arg-His-Arg-Lys-Val (isozyme PAD4, at 37°C, 10 mM CaCl2, 50 mM NaCl, 100 mM Tris-HCl, pH 7.6, 2 mM dithiothreitol); Homo sapiens [Knuckley 2010a]
- 16 mM-1 s-1 for Ac-Ser-Gly-Arg-Gly-Ala (isozyme PAD4, at 37°C, 10 mM CaCl2, 50 mM NaCl, 100 mM Tris-HCl, pH 7.6, 2 mM dithiothreitol); Homo sapiens [Knuckley 2010a]
- 16.5 mM-1 s-1 for N-alpha-benzoyl-L-arginine ethyl ester (pH 7.6, 37°C, wild-type enzyme); Homo sapiens [Slade 2015]
- 16.5 mM-1 s-1 for N-alpha-benzoyl-L-arginine ethyl ester (wild-type, pH 7.6, 37°C); Homo sapiens [Slade 2015]
- 18 mM-1 s-1 for N-alpha-benzoyl-L-arginine ethyl ester (mutant F221A/F222A, pH 7.6, 37°C); Homo sapiens [Slade 2015]
- 18 mM-1 s-1 for N-alpha-benzoyl-L-arginine ethyl ester (pH 7.6, 37°C, mutant enzyme F221A/F222A); Homo sapiens [Slade 2015]
- 19 mM-1 s-1 for Ac-Ser-Gly-Arg-Gly-Lys-Gly-Gly-Lys-Gly-Leu-Gly-Lys-Gly-Gly-Ala-Ala-Arg-His-Arg-Ala-Val (isozyme PAD4, at 37°C, 10 mM CaCl2, 50 mM NaCl, 100 mM Tris-HCl, pH 7.6, 2 mM dithiothreitol); Homo sapiens [Knuckley 2010a]
- 19 mM-1 s-1 for N-alpha-benzoyl-L-arginine ethyl ester (mutant V283I, pH 7.5, 25°C); Homo sapiens [Lee 2017]
- 2 mM-1 s-1 for Ac-Ala-Gly-Arg-Gly-Lys (isozyme PAD1, at 37°C, 10 mM CaCl2, 50 mM NaCl, 100 mM Tris-HCl, pH 7.6, 2 mM dithiothreitol); Homo sapiens [Knuckley 2010a]
- 2 mM-1 s-1 for Ac-Ser-Gly-Arg-Gly-Lys-Gly-Gly-Lys-Gly-Leu-Gly-Lys-Gly-Gly-Ala (isozyme PAD3, at 37°C, 10 mM CaCl2, 50 mM NaCl, 100 mM Tris-HCl, pH 7.6, 2 mM dithiothreitol); Homo sapiens [Knuckley 2010a]
- 2 mM-1 s-1 for N-alpha-benzoyl-L-arginine ethyl ester (mutant W548K, pH 7.5, 25°C); Homo sapiens [Lee 2017]
- 2.1 mM-1 s-1 for [histone H4]-L-Arg (37°C, pH 7.6, mutant R205Q); Homo sapiens [Slack 2011]
- 2.1 mM-1 s-1 for Nalpha-benzoyl L-arginine ethyl ester (37°C, pH 7.6, mutant A82V); Homo sapiens [Slack 2011]
- 2.1 mM-1 s-1 for Nalpha-benzoyl L-arginine ethyl ester (37°C, pH 7.6, mutant R609Q); Homo sapiens [Slack 2011]
- 2.2 mM-1 s-1 for Nalpha-benzoyl L-arginine ethyl ester (37°C, pH 7.6, mutant R156Q); Homo sapiens [Slack 2011]
- 2.3 mM-1 s-1 for Ac-Ser-Gly-Arg-Gly-Lys-Gly-Gly-Lys-Gly-Leu-Gly-Lys-Gly-Gly-Ala-Ala-Arg-His-Arg-Ala-Val (isozyme PAD1, at 37°C, 10 mM CaCl2, 50 mM NaCl, 100 mM Tris-HCl, pH 7.6, 2 mM dithiothreitol); Homo sapiens [Knuckley 2010a]
- 2.4 mM-1 s-1 for Nalpha-benzoyl L-arginine ethyl ester (37°C, pH 7.6, mutant R484K); Homo sapiens [Slack 2011]
- 2.5 mM-1 s-1 for Ac-Ser-Gly-Arg-Gly-Ala (isozyme PAD1, at 37°C, 10 mM CaCl2, 50 mM NaCl, 100 mM Tris-HCl, pH 7.6, 2 mM dithiothreitol); Homo sapiens [Knuckley 2010a]
- 2.5 mM-1 s-1 for Ac-Ser-Gly-Arg-Gly-Lys-Gly-Gly-Lys-Gly-Leu-Gly-Lys-Gly-Gly-Ala-Lys-Arg-His (isozyme PAD3, at 37°C, 10 mM CaCl2, 50 mM NaCl, 100 mM Tris-HCl, pH 7.6, 2 mM dithiothreitol); Homo sapiens [Knuckley 2010a]
- 2.5 mM-1 s-1 for Nalpha-benzoyl L-arginine ethyl ester (37°C, pH 7.6, mutant R205K); Homo sapiens [Slack 2011]
- 2.5 mM-1 s-1 for Nalpha-benzoyl L-arginine ethyl ester (37°C, pH 7.6, mutant R205Q); Homo sapiens [Slack 2011]
- 2.7 mM-1 s-1 for Ac-Ser-Gly-Arg-Gly-Lys-Gly-Gly-Lys-Gly-Leu-Gly-Lys-Gly-Gly-Ala-Lys-Ala-His-Arg-Ala-Val (isozyme PAD4, at 37°C, 10 mM CaCl2, 50 mM NaCl, 100 mM Tris-HCl, pH 7.6, 2 mM dithiothreitol); Homo sapiens [Knuckley 2010a]
- 2.7 mM-1 s-1 for Nalpha-benzoyl L-arginine ethyl ester (37°C, pH 7.6, mutant R484Q); Homo sapiens [Slack 2011]
- 2.8 mM-1 s-1 for Nalpha-benzoyl L-arginine ethyl ester (37°C, pH 7.6, mutant R639K); Homo sapiens [Slack 2011]
- 20 mM-1 s-1 for N-alpha-benzoyl-L-arginine ethyl ester (mutant C434A, pH 7.5, 25°C); Homo sapiens [Lee 2017]
- 21.8 mM-1 s-1 for N-alpha-benzoyl-L-arginine ethyl ester (mutant L6I, pH 7.5, 25°C); Homo sapiens [Lee 2017]
- 21.8 mM-1 s-1 for N-alpha-benzoyl-L-arginine ethyl ester (mutant V284I, pH 7.5, 25°C); Homo sapiens [Lee 2017]
- 22 mM-1 s-1 for N-alpha-benzoyl-L-arginine amide (isozyme PAD1, at 37°C, 10 mM CaCl2, 50 mM NaCl, 100 mM Tris-HCl, pH 7.6, 2 mM dithiothreitol); Homo sapiens [Knuckley 2010a]
- 23.4 mM-1 s-1 for N-alpha-benzoyl-L-arginine ethyl ester (wild-type, pH 7.5, 25°C); Homo sapiens [Lee 2017]
- 24.5 mM-1 s-1 for N-alpha-benzoyl-L-arginine ethyl ester (mutant F576A, pH 7.5, 25°C); Homo sapiens [Lee 2017]
- 28 mM-1 s-1 for N-alpha-benzoyl-L-arginine ethyl ester (mutant L279I, pH 7.5, 25°C); Homo sapiens [Lee 2017]
- 3 mM-1 s-1 for Ac-Ser-Gly-Arg-Gly-Lys-Gly-Gly-Lys-Gly-Leu-Gly-Lys-Gly-Gly-Ala-Lys-Arg-His (isozyme PAD1, at 37°C, 10 mM CaCl2, 50 mM NaCl, 100 mM Tris-HCl, pH 7.6, 2 mM dithiothreitol); Homo sapiens [Knuckley 2010a]
- 3.1 mM-1 s-1 for Ac-Ser-Gly-Arg-Gly-Lys-Gly-Gly-Lys-Gly-Leu-Gly-Lys-Gly-Gly-Ala-Lys (isozyme PAD1, at 37°C, 10 mM CaCl2, 50 mM NaCl, 100 mM Tris-HCl, pH 7.6, 2 mM dithiothreitol); Homo sapiens [Knuckley 2010a]
- 3.2 mM-1 s-1 for N-alpha-benzoyl-L-arginine ethyl ester (mutant V284D, pH 7.5, 25°C); Homo sapiens [Lee 2017]
- 3.3 mM-1 s-1 for Ac-Ser-Gly-Ala-Gly-Lys-Gly-Gly-Lys-Gly-Leu-Gly-Lys-Gly-Gly-Ala-Ala-Arg-His-Arg-Lys-Val (isozyme PAD1, at 37°C, 10 mM CaCl2, 50 mM NaCl, 100 mM Tris-HCl, pH 7.6, 2 mM dithiothreitol); Homo sapiens [Knuckley 2010a]
- 3.3 mM-1 s-1 for Ac-Ser-Gly-Arg-Gly-Lys-Gly-Gly-Lys-Gly-Leu-Gly-Lys-Gly (isozyme PAD4, at 37°C, 10 mM CaCl2, 50 mM NaCl, 100 mM Tris-HCl, pH 7.6, 2 mM dithiothreitol); Homo sapiens [Knuckley 2010a]
- 3.3 mM-1 s-1 for N-alpha-benzoyl-L-arginine methyl ester (isozyme PAD4, at 37°C, 10 mM CaCl2, 50 mM NaCl, 100 mM Tris-HCl, pH 7.6, 2 mM dithiothreitol); Homo sapiens [Knuckley 2010a]
- 3.4 mM-1 s-1 for Ac-Ser-Gly-Arg-Gly-acetyl-Lys-Gly-Gly-acetyl-Lys-Gly-Leu-Gly-acetyl-Lys-Gly-Gly-Ala-acetyl-Lys (isozyme PAD4, at 37°C, 10 mM CaCl2, 50 mM NaCl, 100 mM Tris-HCl, pH 7.6, 2 mM dithiothreitol); Homo sapiens [Knuckley 2010a]
- 3.5 mM-1 s-1 for Ac-Ala-Gly-Arg-Gly-Lys (isozyme PAD4, at 37°C, 10 mM CaCl2, 50 mM NaCl, 100 mM Tris-HCl, pH 7.6, 2 mM dithiothreitol); Homo sapiens [Knuckley 2010a]
- 3.7 mM-1 s-1 for [histone H4]-L-Arg (37°C, pH 7.6, mutant R205K); Homo sapiens [Slack 2011]
- 3.7 mM-1 s-1 for Ac-Ser-Gly-Arg-Gly-Lys-Gly-Gly-Lys-Gly-Leu-Gly-Lys-Gly-Gly-Ala-Lys-Arg-His-Ala-Ala-Val (isozyme PAD1, at 37°C, 10 mM CaCl2, 50 mM NaCl, 100 mM Tris-HCl, pH 7.6, 2 mM dithiothreitol); Homo sapiens [Knuckley 2010a]
- 3.7 mM-1 s-1 for N-alpha-benzoyl-L-arginine ethyl ester (mutant V284A, pH 7.5, 25°C); Homo sapiens [Lee 2017]
- 3.9 mM-1 s-1 for Ac-Ser-Gly-Arg-Gly-acetyl-Lys-Gly-Gly-acetyl-Lys-Gly-Leu-Gly-acetyl-Lys-Gly-Gly-Ala-acetyl-Lys (isozyme PAD1, at 37°C, 10 mM CaCl2, 50 mM NaCl, 100 mM Tris-HCl, pH 7.6, 2 mM dithiothreitol); Homo sapiens [Knuckley 2010a]
- 3.9 mM-1 s-1 for Ac-Ser-Gly-Arg-Gly-Lys-Gly-Gly-Lys-Gly-Leu-Gly-Lys-Gly-Gly-Ala-Lys (isozyme PAD4, at 37°C, 10 mM CaCl2, 50 mM NaCl, 100 mM Tris-HCl, pH 7.6, 2 mM dithiothreitol); Homo sapiens [Knuckley 2010a]
- 4 mM-1 s-1 for [histone H4]-L-Arg (37°C, pH 7.6, mutant A82V); Homo sapiens [Slack 2011]
- 4 mM-1 s-1 for Ac-Ser-Gly-Arg-Gly-Lys-Gly-Gly-Lys-Gly-Leu-Gly-Lys-Gly-Gly-Ala-Lys-Arg-His-Arg-Lys-Val (isozyme PAD1, at 37°C, 10 mM CaCl2, 50 mM NaCl, 100 mM Tris-HCl, pH 7.6, 2 mM dithiothreitol); Homo sapiens [Knuckley 2010a]
- 4.2 mM-1 s-1 for 2-acetyl-Gly-Arg-Gly-Lys-Gly-Gly-Lys-Gly-Leu-Gly-Lys-Gly-Gly-Ala-Lys (isozyme PAD1, at 37°C, 10 mM CaCl2, 50 mM NaCl, 100 mM Tris-HCl, pH 7.6, 2 mM dithiothreitol); Homo sapiens [Knuckley 2010a]
- 4.3 mM-1 s-1 for histone H4-L-arginine (isozyme PAD1, at 37°C, 10 mM CaCl2, 50 mM NaCl, 100 mM Tris-HCl, pH 7.6, 2 mM dithiothreitol); Homo sapiens [Knuckley 2010a]
- 4.3 mM-1 s-1 for Nalpha-benzoyl L-arginine ethyl ester (37°C, pH 7.6, mutant R123K); Homo sapiens [Slack 2011]
- 4.3 mM-1 s-1 for Nalpha-benzoyl L-arginine ethyl ester (37°C, pH 7.6, mutant R419K); Homo sapiens [Slack 2011]
- 4.4 mM-1 s-1 for Ac-Ser-Gly-Arg-Gly-Lys-Gly-Gly-Lys-Gly-Leu-Gly-Lys-Gly-Gly-Ala (isozyme PAD4, at 37°C, 10 mM CaCl2, 50 mM NaCl, 100 mM Tris-HCl, pH 7.6, 2 mM dithiothreitol); Homo sapiens [Knuckley 2010a]
- 4.4 mM-1 s-1 for Ac-Ser-Gly-Arg-Gly-Lys-Gly-Gly-Lys-Gly-Leu-Gly-Lys-Gly-Gly-Ala-Lys-Arg-His (isozyme PAD4, at 37°C, 10 mM CaCl2, 50 mM NaCl, 100 mM Tris-HCl, pH 7.6, 2 mM dithiothreitol); Homo sapiens [Knuckley 2010a]
- 4.4 mM-1 s-1 for N-alpha-benzoyl-L-arginine ethyl ester (isozyme PAD4, at 37°C, 10 mM CaCl2, 50 mM NaCl, 100 mM Tris-HCl, pH 7.6, 2 mM dithiothreitol); Homo sapiens [Knuckley 2010a]
- 4.6 mM-1 s-1 for Ac-Ser-Gly-Arg-Gly-Lys-Gly-Gly-Lys-Gly-Leu-Gly-Lys-Gly-Gly-Ala (isozyme PAD1, at 37°C, 10 mM CaCl2, 50 mM NaCl, 100 mM Tris-HCl, pH 7.6, 2 mM dithiothreitol); Homo sapiens [Knuckley 2010a]
- 4.6 mM-1 s-1 for N-alpha-benzoyl-L-arginine ethyl ester (mutant W548F, pH 7.5, 25°C); Homo sapiens [Lee 2017]
- 4.8 mM-1 s-1 for Nalpha-benzoyl L-arginine ethyl ester (37°C, pH 7.6, wild-type); Homo sapiens [Slack 2011]
- 4.9 mM-1 s-1 for [histone H4]-L-Arg (37°C, pH 7.6, mutant R609K); Homo sapiens [Slack 2011]
- 5.1 mM-1 s-1 for [histone H4]-L-Arg (37°C, pH 7.6, mutant R374Q); Homo sapiens [Slack 2011]
- 5.3 mM-1 s-1 for [histone H4]-L-Arg (37°C, pH 7.6, mutant R484Q); Homo sapiens [Slack 2011]
- 5.3 mM-1 s-1 for Ac-Ser-Gly-Arg-Gly-Lys-Gly-Gly-Lys-Gly-Leu-Gly-Lys-Gly-Gly-Ala-Lys-Arg-His-Arg-Lys-Val (isozyme PAD4, at 37°C, 10 mM CaCl2, 50 mM NaCl, 100 mM Tris-HCl, pH 7.6, 2 mM dithiothreitol); Homo sapiens [Knuckley 2010a]
- 5.5 mM-1 s-1 for [histone H4]-L-Arg (37°C, pH 7.6, mutant R419Q); Homo sapiens [Slack 2011]
- 5.5 mM-1 s-1 for [histone H4]-L-Arg (37°C, pH 7.6, mutant S55G); Homo sapiens [Slack 2011]
- 5.6 mM-1 s-1 for [histone H4]-L-Arg (37°C, pH 7.6, mutant R374K); Homo sapiens [Slack 2011]
- 5.7 mM-1 s-1 for 2-acetyl-Gly-Arg-Gly-Lys-Gly-Gly-Lys-Gly-Leu-Gly-Lys-Gly-Gly-Ala-Lys (isozyme PAD4, at 37°C, 10 mM CaCl2, 50 mM NaCl, 100 mM Tris-HCl, pH 7.6, 2 mM dithiothreitol); Homo sapiens [Knuckley 2010a]
- 5.8 mM-1 s-1 for Ac-Ser-Ala-Arg-Gly-Lys (isozyme PAD4, at 37°C, 10 mM CaCl2, 50 mM NaCl, 100 mM Tris-HCl, pH 7.6, 2 mM dithiothreitol); Homo sapiens [Knuckley 2010a]
- 5.9 mM-1 s-1 for [histone H4]-L-Arg (37°C, pH 7.6, mutant A112G); Homo sapiens [Slack 2011]
- 6 mM-1 s-1 for N-alpha-benzoyl-L-arginine ethyl ester (mutant D125A, pH 7.6, 37°C); Homo sapiens [Slade 2015]
- 6 mM-1 s-1 for N-alpha-benzoyl-L-arginine ethyl ester (pH 7.6, 37°C, mutant enzyme D125A); Homo sapiens [Slade 2015]
- 6.2 mM-1 s-1 for [histone H4]-L-Arg (37°C, pH 7.6, mutant R484K); Homo sapiens [Slack 2011]
- 6.3 mM-1 s-1 for N-alpha-benzoyl-L-arginine ethyl ester (mutant V283T, pH 7.5, 25°C); Homo sapiens [Lee 2017]
- 6.4 mM-1 s-1 for Nalpha-benzoyl L-arginine ethyl ester (37°C, pH 7.6, mutant S55G); Homo sapiens [Slack 2011]
- 6.6 mM-1 s-1 for Ac-Ser-Gly-Arg-Ala-Lys (isozyme PAD4, at 37°C, 10 mM CaCl2, 50 mM NaCl, 100 mM Tris-HCl, pH 7.6, 2 mM dithiothreitol); Homo sapiens [Knuckley 2010a]
- 6.8 mM-1 s-1 for N-alpha-benzoyl-L-arginine ethyl ester (mutant D123N, pH 7.6, 37°C); Homo sapiens [Slade 2015]
- 6.8 mM-1 s-1 for N-alpha-benzoyl-L-arginine ethyl ester (pH 7.6, 37°C, mutant enzyme D123N); Homo sapiens [Slade 2015]
- 7.1 mM-1 s-1 for [histone H4]-L-Arg (37°C, pH 7.6, mutant R123K); Homo sapiens [Slack 2011]
- 7.1 mM-1 s-1 for N-alpha-benzoyl-L-arginine ethyl ester (mutant R639A, pH 7.5, 25°C); Homo sapiens [Lee 2017]
- 7.2 mM-1 s-1 for [histone H4]-L-Arg (37°C, pH 7.6, mutant R156Q); Homo sapiens [Slack 2011]
- 7.8 mM-1 s-1 for [histone H4]-L-Arg (37°C, pH 7.6, mutant R156K); Homo sapiens [Slack 2011]
- 7.9 mM-1 s-1 for N-alpha-benzoyl-L-arginine ethyl ester (mutant D169A, pH 7.6, 37°C); Homo sapiens [Slade 2015]
- 7.9 mM-1 s-1 for N-alpha-benzoyl-L-arginine ethyl ester (pH 7.6, 37°C, mutant enzyme D169A); Homo sapiens [Slade 2015]
- 8.3 mM-1 s-1 for [histone H4]-L-Arg (37°C, pH 7.6, mutant R609Q); Homo sapiens [Slack 2011]
- 8.3 mM-1 s-1 for [histone H4]-L-Arg (37°C, pH 7.6, mutant R639Q); Homo sapiens [Slack 2011]
- 8.6 mM-1 s-1 for N-alpha-benzoyl-L-arginine ethyl ester (mutant F285A, pH 7.5, 25°C); Homo sapiens [Lee 2017]
- 8.7 mM-1 s-1 for [histone H4]-L-Arg (37°C, pH 7.6, mutant R639K); Homo sapiens [Slack 2011]
- 8.8 mM-1 s-1 for N-alpha-benzoyl-L-arginine ethyl ester (mutant D465A, pH 7.5, 25°C); Homo sapiens [Lee 2017]
- 9 mM-1 s-1 for [histone H4]-L-Arg (37°C, pH 7.6, mutant R123Q); Homo sapiens [Slack 2011]
- 9 mM-1 s-1 for histone H4-L-arginine (isozyme PAD4, at 37°C, 10 mM CaCl2, 50 mM NaCl, 100 mM Tris-HCl, pH 7.6, 2 mM dithiothreitol); Homo sapiens [Knuckley 2010a]
- 9 mM-1 s-1 for N-alpha-benzoyl-L-arginine ethyl ester (mutant L6D, pH 7.5, 25°C); Homo sapiens [Lee 2017]
- 9.3 mM-1 s-1 for [histone H4]-L-Arg (37°C, pH 7.6, mutant R419K); Homo sapiens [Slack 2011]
- 9.3 mM-1 s-1 for N-alpha-benzoyl-L-arginine ethyl ester (mutant R374Q, pH 7.5, 25°C); Homo sapiens [Lee 2017]

Specific activity:
- development and evaluation of a highly sensitive antibody-based assay method for PAD activity determination, calibration using PAD from rabbit skeletal muscle, overview; Oryctolagus cuniculus [Zendman 2007]
- development and evaluation of a highly sensitive antibody-based assay method for PAD activity determination, overview; Mus musculus, Homo sapiens [Zendman 2007]
- 0.00077 µmol/min/mg; Rattus norvegicus [Fujisaki 1981]
- 0.0334 µmol/min/mg; Porphyromonas gingivalis [McGraw 1999]
- 0.434 µmol/min/mg (substrate: benzoyl-L-Arg ethyl ester, 55°C, peptidylarginine deiminase 2); Homo sapiens [Mechin 2005]
- 0.583 µmol/min/mg (substrate: benzoyl-L-Arg ethyl ester, 55°C, peptidylarginine deiminase 1); Homo sapiens [Mechin 2005]
- 0.793 µmol/min/mg; Rattus norvegicus [Nishijo 1997]
- 1.1 µmol/min/mg; Bos taurus [Lamensa 1993]
- 1.28 µmol/min/mg; Bos taurus [Kubilus 1983]
- 10.14 µmol/min/mg (muscle enzyme); Mus musculus [Zendman 2007]
- 26.6 µmol/min/mg (pH 8, 37°C); Aspergillus nidulans var. dentatus [El-Sayed 2019]
- 46.5 µmol/min/mg (pH 8, 37°C); Aspergillus nidulans [El-Sayed 2019]
- 59 µmol/min/mg (pH 7.5, 68°C); Bos taurus [Mohlake 2010]
- 8.45 µmol/min/mg; Mus musculus [Ohsugi 1995]

References:
[Fujisaki 1981] Fujisaki, M.; Sugawara, K. Properties of peptidylarginine deiminase from the epidermis of newborn rats (1981), J. Biochem., 89, 257-263.
[Kubilus 1983] Kubilus, J.; Baden, H.P. Purification and properties of a brain enzyme which deiminates proteins (1983), Biochim. Biophys. Acta, 745, 285-291.
[Lamensa 1993] Lamensa, K.W.E.; Moscarello, M.A. Deimination of human myelin basic protein by a peptidylarginine deiminase from bovine brain (1993), J. Neurochem., 61, 987-996.
[Ohsugi 1995] Ohsugi, I.; Takahara, H.; Shiraiwa, M.; Sugawara, K. Expression of mouse uterine peptidylarginine deiminase in Escherichia coli: construction of expression plasmid and properties of the recombinant enzyme (1995), Arch. Biochem. Biophys., 317, 62-68.
[Nishijo 1997] Nishijo, T.; Kawada, A.; Kanno, T.; Shiraiwa, M.; Takahara, H. Isolation and molecular cloning of epidermal- and hair follicle-specific peptidylarginine deiminase (type III) from rat (1997), J. Biochem., 121, 868-875.
[McGraw 1999] McGraw, W.T.; Potempa, J.; Farley, D.; Travis, J. Purification, characterization, and sequence analysis of a potential virulence factor from Porphyromonas gingivalis. Peptidylarginine deiminase (1999), Infect. Immun., 67, 3248-3256.
[Kearney 2005] Kearney, P.L.; Bhatia, M.; Jones, N.G.; Yuan, L.; Glascock, M.C.; Catchings, K.L.; Yamada, M.; Thompson, P.R. Kinetic characterization of protein arginine deiminase 4: a transcriptional corepressor implicated in the onset and progression of rheumatoid arthritis (2005), Biochemistry, 44, 10570-10582.
[Mechin 2005] Mechin, M.C.; Enji, M.; Nachat, R.; Chavanas, S.; Charveron, M.; Ishida-Yamamoto, A.; Serre, G.; Takahara, H.; Simon, M. The peptidylarginine deiminases expressed in human epidermis differ in their substrate specificities and subcellular locations (2005), Cell. Mol. Life Sci., 62, 1984-1995.
[Zendman 2007] Zendman, A.J.; Raijmakers, R.; Nijenhuis, S.; Vossenaar, E.R.; Tillaart, M.; Chirivi, R.G.; Raats, J.M.; van Venrooij, W.J.; Drijfhout, J.W.; Pruijn, G.J. ABAP: antibody-based assay for peptidylarginine deiminase activity (2007), Anal. Biochem., 369, 232-240.
[Knuckley 2010a] Knuckley, B.; Causey, C.P.; Jones, J.E.; Bhatia, M.; Dreyton, C.J.; Osborne, T.C.; Takahara, H.; Thompson, P.R. Substrate specificity and kinetic studies of PADs 1, 3, and 4 identify potent and selective inhibitors of protein arginine deiminase 3 (2010), Biochemistry, 49, 4852-4863.
[Slack 2011] Slack, J.L.; Jones, L.E.; Bhatia, M.M.; Thompson, P.R. Autodeimination of protein arginine deiminase 4 alters protein-protein interactions but not activity (2011), Biochemistry, 50, 3997-4010.
[Mohlake 2010] Mohlake, P.; Whiteley, C.G. Arginine metabolising enzymes as therapeutic tools for Alzheimers disease: peptidyl arginine deiminase catalyses fibrillogenesis of beta-amyloid peptides (2010), Mol. Neurobiol., 41, 149-158.
[Liu 2011] Liu, Y.L.; Chiang, Y.H.; Liu, G.Y.; Hung, H.C. Functional role of dimerization of human peptidylarginine deiminase 4 (PAD4) (2011), PLoS ONE, 6, e21314.
[Dreyton 2014] Dreyton, C.J.; Knuckley, B.; Jones, J.E.; Lewallen, D.M.; Thompson, P.R. Mechanistic studies of protein arginine deiminase 2: evidence for a substrate-assisted mechanism (2014), Biochemistry, 53, 4426-4433.
[Slade 2015] Slade, D.J.; Fang, P.; Dreyton, C.J.; Zhang, Y.; Fuhrmann, J.; Rempel, D.; Bax, B.D.; Coonrod, S.A.; Lewis, H.D.; Guo, M.; Gross, M.L.; Thompson, P.R. Protein arginine deiminase 2 binds calcium in an ordered fashion implications for inhibitor design (2015), ACS Chem. Biol., 10, 1043-1053 .
[El-Sayed 2019] El-Sayed, A.S.A.; Shindia, A.A.; AbouZaid, A.A.; Yassin, A.M.; Ali, G.S.; Sitohy, M.Z. Biochemical characterization of peptidylarginine deiminase-like orthologs from thermotolerant Emericella dentata and Aspergillus nidulans (2019), Enzyme Microb. Technol., 124, 41-53 .
[Bereta 2019] Bereta, G.; Goulas, T.; Madej, M.; Bielecka, E.; Sola, M.; Potempa, J.; Xavier Gomis-Rueth, F. Structure, function, and inhibition of a genomic/clinical variant of Porphyromonas gingivalis peptidylarginine deiminase (2019), Protein Sci., 28, 478-486 .
[Lee 2017] Lee, C.; Lin, C.; Liu, Y.; Liu, G.; Liu, J.; Hung, H. Molecular interplay between the dimer interface and the substrate-binding site of human peptidylarginine deiminase 4 (2017), Sci. Rep., 7, 42662 .